Caption: Three unique ways in which the UPR regulates autophagy during ERS after cell injury. The UPR is initiated by three ER transmembrane proteins: IRE1α, PERK, and ATF6α. IRE1α can induce autophagy by activating XBP1 and TRAF2. When ERS triggers the UPR, PERK is activated and then induces autophagy through the PERK-NRF2-HIF-1α-BNIP3 signaling pathway. ATF6α induces autophagy by upregulating the expression of BIP and inhibiting the AKT and BECN1 signaling pathways.
Paper: New insights into the interplay between autophagy and oxidative and endoplasmic reticulum stress in neuronal cell death and survival. Yahao Gao, et al. Front Cell Dev Biol. 2022;10:994037. PMC9524158, F2
Pathway figure: New insights into the interplay between autophagy and oxidative and endoplasmic reticulum stress in neuronal cell death and survival
